S-adenosyl-L-methionine biosynthesis in Acanthamoeba castellanii (Amoeba)

Class: Amino-acid biosynthesis

Sub-pathway: S-adenosyl-L-methionine from L-methionine
Step 1 of 1: S-adenosylmethionine synthase, gene metK, UniProt Q95032, EC 2.5.1.6
  L-methionine + ATP + H2O = S-adenosyl-L-methionine + phosphate + diphosphate [RHEA:21080]
  Cofactors: Mg(2+), K(+)
  Function: Catalyzes the formation of S-adenosylmethionine from methionine and ATP. The reaction comprises two steps that are both catalyzed by the same enzyme: formation of S-adenosylmethionine (AdoMet) and triphosphate, and subsequent hydrolysis of the triphosphate.
  Evidence for the pathway: by similarity
